Relations of Homo sapiens HSP90AA6P in Comparative Toxicogenomics Database, through Pathway Commons

HSP90AA6P is affected by silver(1+) nitrate [PMID 22831968].